Relations between molecules in a Homo sapiens pathway from PathBank.
The pairs below are inferred automatically from reactions and complexes. Any citations are for those, not for the pair itself.

Each of CACNA1A, CACNA1C, CACNA1G, CACNA1H, CACNA2D2, CACNB1, CHRNA4, CHRNB2, GRIN1, GRIN2A, GRIN3A, KCNQ2, KCNQ3, KCNQ4, KCNQ5, ORAI1 catalyses a step that precedes the step catalysed by ITPR1.
Each of ABCC8, KCND2, KCNE2, KCNH2, KCNIP2 controls transport of the chemical potassium(1+) [PMID 9023774, 9230439, 9452476, 9831708, 10025409, 10219239 and 51 more].
ALG10B controls transport of the chemical potassium(1+).
Each of CACNA1A, CACNB1, GRIN1, GRIN2A, ORAI1 controls transport of the chemical calcium(2+) [PMID 1309948, 2457808, 2844759, 5961668, 6218823, 8107964 and 49 more].
Each of CACNA1C, CACNA2D2 controls transport of the chemical calcium(2+) [PMID 1309948, 2457808, 2844759, 5961668, 6218823, 7641683 and 63 more].
Each of CACNA1G, CACNA1H, GRIN3A, KCNQ2, KCNQ3, KCNQ4, KCNQ5 controls transport of the chemical calcium(2+).
Each of CHRNA4, CHRNB2 controls transport of the chemical potassium(1+); calcium(2+) [PMID 1309948, 2457808, 2844759, 5961668, 6218823, 8107964 and 49 more].
ITPR1 controls transport of the chemical calcium(2+) [PMID 1693919, 11413485, 12471263, 15545263, 16920709, 17429043 and 5 more].
SLC2A2 controls transport of the chemical D-glucopyranose [PMID 1701966, 2182619, 2656669, 3103217, 3170580, 3399500 and 23 more].
Found in complexes with one another: CHRM3, GNAQ, GNB1, GNG2 [PMID 7972043, 9238069, 10518015, 15004227, 15782186, 16099817 and 3 more].
Found in complexes with one another: GLP1R, GNAQ, GNB1, GNG2.
Found in complexes with one another: CACNA1A, CACNA2D2, CACNB1.
ADCY10 interacts with GNAQ.
Each of CAMKK1, PRKCA interacts with VAMP2.
GNAQ interacts with PLCB1 [PMID 11753430, 12193606, 16754659].
RAB3A interacts with RIMS2 [PMID 12578829]; VAMP2.
RAPGEF4 interacts with RIMS2 [PMID 11598134, 14660679].

Genes (37): ABCC8, ADCY10, ALG10B, CACNA1A, CACNA1C, CACNA1G, CACNA1H, CACNA2D2, CACNB1, CAMKK1, CHRM3, CHRNA4, CHRNB2, GLP1R, GNAQ, GNB1, GNG2, GRIN1, GRIN2A, GRIN3A, ITPR1, KCND2, KCNE2, KCNH2, KCNIP2, KCNQ2, KCNQ3, KCNQ4, KCNQ5, ORAI1, PLCB1, PRKCA, RAB3A, RAPGEF4, RIMS2, SLC2A2, VAMP2
Small molecules (3): D-glucopyranose; calcium(2+); potassium(1+)

Pathway: Pancreas Function - Beta Cell